Fabp6 (MGI:MGI:96565)
GO-CAM causal activity model. Organism: Mus musculus.

Annotated activities:
- Fabp6 acts causally upstream of or within bile acid metabolic process [author statement supported by traceable reference: PMID 12917447]